flavonol biosynthesis

Organism: Arabidopsis thaliana
Source: AraCyc PMN 17

Identifier: PWY-3101
Pathway class: Flavonol Biosynthesis
References: PMID 20357139, 10476065, 21643949, 18779661, 9112784

Summary:
Supporting evidence for this pathway in Arabidopsis thaliana col: The expected taxonomic range of the pathway includes Arabidopsis thaliana col, and, enzyme(s) that catalyzes one or more of the key reactions in this pathway were predicted in Arabidopsis thaliana col. Summary from MetaCyc: This pathway describes the formation of flavonols with 4'-hydroxylation (kaempferol), 4',5'-hydroxylation (quercetin) and 3',4',5'-hydroxylation pattern (myricetin) from their dihydroflavonol precursors (+)-dihydrokaempferol, (+)-taxifolin and (+)-dihydromyricetin, respectively. The oxidation of the C2-C3 bond of the C ring of the dehydroflavonols to form the corresponding flavonols is carried out by 2-oxoglutarate-dependent dioxygenases (flavonol synthases) [PMID 22563787, 12126705]. Cytochrome P450-dependent monooxygenases [PMID 10476065] provide further interconnectivity and the 3'-hydroxylation of kaempferol to yield quercetin, which has been demonstrated in mutants of Arabidopsis thaliana and Nicotiana tobaccum lacking flavonoid 3'monooxygenase activities [PMID 20357139], adds another connection to the existing metabolic grid. Certain enzymes, e.g. the flavonol synthases from Citrus unshiu (CuFLS) [PMID 12180990, 12620339] and from the gymnosperm Ginkgo biloba (GbFLS1) [PMID 21643949] are bifunctional and can also act as flavanone 3β-hydroxylase in the flavonoid biosynthesis pathway, hence accommodating more than one pathway. Moreover, the recombinantly expressed and characterized anthocyanidin synthase from Ginkgo biloba has also been shown to have bifunctional properties by catalyzing the conversion of (+)-taxifolin to form quercetin, hence performing a second catalytic activity as flavonol synthase [PMID 18779661]. In Arabidopsis, quercetin is the primary flavonol in the seeds, and kaempferol is the main flavonol in whole flowers [PMID 9112784]. Myricetin, which is a widespread flavonol in the plant kingdom, has not been detected in Arabidopsis yet.

Reactions in order:
1. (+)-dihydrokaempferol + a reduced [NADPH-hemoprotein reductase] + dioxygen => (+)-taxifolin + an oxidized [NADPH-hemoprotein reductase] + H2O + H+ (EC 1.14.14.82; RXN-525)
   enzyme: flavonoid 3-hydroxylase, encoded by CYP75B1 (AT5G07990); evidence: PMID 11030432. Note: TargetP location: * The gene encoding the flavonoid 3'-hydroxylase in Arabidopsis thaliana was isolated and its molecular function verfied by recombinant expression in yeast. The enzyme converted both naringenin and dihydrokaempferol into the corresponding 3',4'-hydroxylated products, i.e. eriodictyol and dihydroquercetin respectively. The enzyme has been characterized as a cytochrome P450-dependent monooxygenase and was highly expressed in senescing leaves, flowers and siliques [PMID 11030432]
2. (+)-taxifolin + dioxygen + a reduced [NADPH-hemoprotein reductase] => (+)-dihydromyricetin + an oxidized [NADPH-hemoprotein reductase] + H2O (EC 1.14.13; RXN-13718)
   no enzyme is linked to this step in the database
3. (+)-dihydrokaempferol + dioxygen + a reduced [NADPH-hemoprotein reductase] => (+)-dihydromyricetin + an oxidized [NADPH-hemoprotein reductase] + H2O + H+ (EC 1.14.14.81; RXN-7782)
   no enzyme is linked to this step in the database
4. (+)-dihydromyricetin + 2-oxoglutarate + dioxygen => myricetin + succinate + CO2 + H2O (EC 1.14.20.6; RXN-8450)
   no enzyme is linked to this step in the database
   follows step 2
5. (+)-dihydrokaempferol + 2-oxoglutarate + dioxygen => kaempferol + succinate + CO2 + H2O + H+ (EC 1.14.20.6; RXN1F-93)
   enzyme: kaempferol synthase, encoded by FLS (AT5G08640); evidence: PMID 9112784, 12126705. Note: The gene encoding the flavonol synthase (FLS) involved in flavonoid biosynthesis was identified in Arabidopsis thaliana [PMID 9112784]. The enzyme was recombinant expressed in E. coli and characterized. The purified enzyme catalyzed the formation of quercetin and kaempferol from its corresponding dihydroflavonol precursors [PMID 12126705].
6. kaempferol + a reduced [NADPH-hemoprotein reductase] + dioxygen => quercetin + an oxidized [NADPH-hemoprotein reductase] + H2O (EC 1.14.14.82; RXN-12510)
   no enzyme is linked to this step in the database
7. (+)-taxifolin + 2-oxoglutarate + dioxygen => quercetin + succinate + CO2 + H2O (EC 1.14.20.6; RXN-527)
   enzyme: flavonol synthase, encoded by FLS (AT5G08640); evidence: PMID 9112784, 12126705. Note: The gene encoding the flavonol synthase (FLS) involved in flavonoid biosynthesis was identified in Arabidopsis thaliana [PMID 9112784]. The enzyme was recombinant expressed in E. coli and characterized. The purified enzyme catalyzed the formation of quercetin and kaempferol from its corresponding dihydroflavonol precursors [PMID 12126705].
   follows step 1

Genes (13): TT7, FLS1, CYP78A8, CYP78A9, CYP78A6, AT4G12334, JRG21, FLS3, FLS6, FLS4, FLS2, FLS5, AT5G48020
